Reaction: PMF (MNXM01) [side 1] + Na(+) (MNXM27) [side 1] = PMF (MNXM01) [side 2] + Na(+) (MNXM27) [side 2]
Mass and charge balanced. Transport between compartments.
Compounds:
- PMF (MNXM01; mnx:PMF), H, charge 1, SMILES [H+]
- Na(+) (MNXM27; chebi:29101), Na, charge 1, SMILES [Na+]

The same reaction in each source database:
- BiGG: H+ [cytosol] + Sodium [cytosol] = H+ [extracellular] + Sodium [extracellular]
- SABIO-RK: Na+ [inside] + H+ [inside] <=> Na+ [outside] + H+ [outside]
- ModelSEED: H+ [outside] + Na+ [outside] = H+ [inside] + Na+ [inside]

Names: 14625; TRANS-RXNAVI-26335.ce

Source identifiers: BiGG NAt6, SABIO-RK 14625#1, ModelSEED rxn29253
MetaNetX MNXR178677
